Pathway: heme O biosynthesis
Organism: Anaplasma phagocytophilum (strain HZ)

Class: Porphyrin-containing compound metabolism

Sub-pathway: heme O from protoheme
Step 1 of 1: Protoheme IX farnesyltransferase, gene ctaB (APH_1086), UniProt Q2GJ17, EC 2.5.1.141
  heme b + (2E,6E)-farnesyl diphosphate + H2O = Fe(II)-heme o + diphosphate [RHEA:28070]
  Location: Cell inner membrane; Multi-pass membrane protein
  Evidence for the pathway: by sequence model
